methylparaoxon
Electrophorus electricus, Comparative Toxicogenomics Database, MeSH C008480

Methylparaoxon results in decreased activity of protein:
- ACHE (PMID 18644713)
